EC 3.3.2.6, leukotriene-A4 hydrolase (SABIO-RK enzyme)
Other names: (7E,9E,11Z,14Z)-(5S,6S)-5,6-epoxyicosa-7,9,11,14-tetraenoate hydrolase; LTA4 hydrolase; LTA4H; leukotriene A4 hydrolase
Class: Hydrolases > Acting on ether bonds > Ether hydrolases

Reactions measured:
- H2O + Leukotriene A4 <-> Leukotriene B4
- H2O + Leukotriene A4 <-> 5S,6S-Dihydroxy-7,9-trans-11,14-cis-eicosatetraenoic acid
- H2O + L-Leucinyl-p-nitroanilide <-> L-Leucine + 4-Nitroaniline
- H2O + L-Methionine-p-nitroanilide <-> L-Methionine + 4-Nitroaniline
- H2O + L-Alanyl-p-nitroanilide <-> L-Alanine + 4-Nitroaniline
- H2O + L-Arginyl-p-nitroanilide <-> L-Arginine + 4-Nitroaniline
- H2O + Prolyl-p-nitroanilide <-> 4-Nitroaniline + Proline
- H2O + L-Lysyl-p-nitroanilide <-> L-Lysine + 4-Nitroaniline
- H2O + Ala-p-nitroanilide <-> Alanine + 4-Nitroaniline